Organism: Homo sapiens

Complexes listed under this subunit:
[this subunit] x2 [PDB; PDB:5duq, PDB:5du3]

Subunit: SERPING1